A KEGG module

Reaction steps
1. L-Serine + L-Homocysteine => L-Cystathionine. L-Serine + L-Homocysteine <=> L-Cystathionine + H2O (R01290, EC 4.2.1.22); catalysed by cystathionine beta-synthase (CBS, K01697), cysteine synthase / O-phosphoserine sulfhydrylase / cystathionine beta-synthase (cysO, K10150). Genes: human CBS; budding yeast CYS4.
2. L-Cystathionine => L-Cysteine. L-Cystathionine + H2O <=> L-Cysteine + Ammonia + 2-Oxobutanoate (R01001, EC 4.4.1.1); catalysed by cystathionine gamma-lyase (CTH, K01758). Genes: human CTH; budding yeast CYS3.

Required orthologs, block by block
1. cystathionine beta-synthase (CBS, K01697) or cysteine synthase / O-phosphoserine sulfhydrylase / cystathionine beta-synthase (cysO, K10150)
2. cystathionine gamma-lyase (CTH, K01758)

Logical definition
(K01697,K10150) K01758

This module is Cysteine biosynthesis, homocysteine + serine => cysteine.
KEGG module M00338
Class: Pathway modules > Amino acid metabolism > Cysteine and methionine metabolism

Pathways
  Glycine, serine and threonine metabolism (map00260)
  Cysteine and methionine metabolism (map00270)
  One carbon pool by folate (map00670)
  Metabolic pathways (map01100)
  Biosynthesis of amino acids (map01230)
